Type: synthetic organic

Targets:
- nicotinic acetylcholine receptor α10 subunit [CHRNA10] (antagonist; pKd 8.1; human; α9α10)
- nicotinic acetylcholine receptor α7 subunit [Chrna7] (antagonist; pKd 8.7; rat; native α7*)
- nicotinic acetylcholine receptor α9 subunit [CHRNA9] (antagonist; pKd 8.1; human; α9α10)

Ligand: [3H]methyllycaconitine